Didanosine
Rattus norvegicus, Comparative Toxicogenomics Database, MeSH D016049

Effects on cell and tissue processes:
- TEMPOL-H inhibits the reaction [[Zidovudine co-treated with Didanosine] results in decreased mitochondrial ATP synthesis coupled electron transport], in Myocytes, Cardiac, Mitochondria (PMID 24591154)
- tempol inhibits the reaction [[Zidovudine co-treated with Didanosine] results in decreased mitochondrial ATP synthesis coupled electron transport], in Myocytes, Cardiac, Mitochondria (PMID 24591154)
- [Zidovudine co-treated with Didanosine] results in decreased mitochondrial ATP synthesis coupled electron transport, in Myocytes, Cardiac, Mitochondria (PMID 24591154)
